Cyp3a41b (MGI:MGI:3714859)
Organism: Mus musculus
Type: Gene Ontology causal activity model

Annotated activities:
- Cyp3a41b acts causally upstream of or within response to bacterium [expression pattern: PMID 23012479]
Other statements:
- Cyp3a41b has no recorded location [no data found: GO_REF:0000015]